Biosynthesis of secondary metabolites (KEGG pathway; reactions matched in BKMS-react) (part 15 of 17)

- no enzyme assigned: 3'-Amino-3'-deoxy-AMP + L-Tyrosine <=> N6,N6,O-Tridemethylpuromycin-5'-phosphate
   note: incomplete reaction   Pur6; natural substrates
   ids: KEGG R05671
-  (EC 2.3): N6,N6,O-Tridemethylpuromycin-5'-phosphate + Acetyl-CoA <=> N-Acetyl-N6,N6,O-tridemethylpuromycin-5'-phosphate + CoA
   note: Pac, puromycin N-acetyltransferase   Ref.1. The Journal of Biological chemistry; vol.271, No.3, Jan 19,   pp.1579-1590, 1996; natural substrates
   ids: KEGG R05672
-  (EC 2): N-Acetyl-N6,N6,O-tridemethylpuromycin-5'-phosphate + S-Adenosyl-L-methionine <=> N-Acetyl-N6,O-didemethylpuromycin-5'-phosphate + S-Adenosyl-L-homocysteine
   note: Pur5   Ref.1. The Journal of Biological chemistry; vol.271, No.3, Jan 19,   pp.1579-1590, 1996; natural substrates
   ids: KEGG R05673
-  (EC 2): N-Acetyl-N6,O-didemethylpuromycin-5'-phosphate + S-Adenosyl-L-methionine <=> N-Acetyl-O-demethylpuromycin-5'-phosphate + S-Adenosyl-L-homocysteine
   note: Pur5   Ref.1. The Journal of Biological chemistry; vol.271, No.3, Jan 19,   pp.1579-1590, 1996; natural substrates
   ids: KEGG R05674
- no enzyme assigned: N-Acetyl-O-demethylpuromycin-5'-phosphate <=> N-Acetyl-O-demethylpuromycin
   note: Pur3   Ref.1. The Journal of Biological chemistry; vol.271, No.3, Jan 19,   pp.1579-1590, 1996; natural substrates
   ids: KEGG R05675
- anthocyanidin synthase (EC 1.14.20.4) [Arabidopsis thaliana LDOX]: Leucocyanidin + 2-Oxoglutarate + Oxygen <=> Taxifolin + Succinate + CO2 + H2O
   note: natural substrates
   ids: KEGG R05723
-  (EC SPONTANEOUS): 4,21-Dehydrocorynantheine aldehyde <=> 4,21-Dehydrogeissoschizine
   note: spontaneous(following EC3.2.1.105 or R03820+R05844+R05845 reaction)   Ref:1. Biochemistry 1983; 22: 3448-3452; natural substrates
   ids: KEGG R05824
-  (EC 1.14.14): Geissoschizine + [Reduced NADPH---hemoprotein reductase] + Oxygen <=> Polyneuridine aldehyde + [Oxidized NADPH---hemoprotein reductase] + 2 H2O
   note: sarpagan bridge enzyme; natural substrates, generic, protein
   ids: KEGG R05829
- secologanin synthase (EC 1.14.19.62): Loganate + [Reduced NADPH---hemoprotein reductase] + Oxygen <=> Secologanate + [Oxidized NADPH---hemoprotein reductase] + 2 H2O
   note: natural substrates, generic, protein
   ids: KEGG R05833
-  (EC SPONTANEOUS): Strictosidine aglycone <=> Dialdehyde
   note: spontaneous(following EC3.2.1.105 or R03820 reaction)   Ref:1. J Biol Chem. 2000;275(5):3051-3056; natural substrates
   ids: KEGG R05844
-  (EC SPONTANEOUS): Dialdehyde + H+ <=> 4,21-Dehydrocorynantheine aldehyde + H2O
   note: spontaneous(following EC3.2.1.105 or R03820+R05844 reaction)   Ref:1. Biochemistry 1983; 22: 3448-3452; natural substrates
   ids: KEGG R05845
- no enzyme assigned: Cathenamine + NADPH + H+ <=> Ajmalicine + NADP+
   note: cathenamine reductase; natural substrates
   ids: KEGG R05847
- no enzyme assigned: Cathenamine + NADPH + H+ <=> Tetrahydroalstonine + NADP+
   note: cathenamine reductase; natural substrates
   ids: KEGG R05848
-  (EC 1.14.14): Ajmalicine + [Reduced NADPH---hemoprotein reductase] + Oxygen <=> Serpentine + [Oxidized NADPH---hemoprotein reductase] + 2 H2O + 2 H+
   note: alstonine synthase; natural substrates, generic, protein
   ids: KEGG R05849
- no enzyme assigned: 4,21-Dehydrogeissoschizine <=> Stemmadenine
   note: unclear reaction; natural substrates
   ids: KEGG R05852
- no enzyme assigned: Stemmadenine <=> Tabersonine
   note: unclear reaction; natural substrates
   ids: KEGG R05853
- no enzyme assigned: Stemmadenine <=> Catharanthine
   note: unclear reaction; natural substrates
   ids: KEGG R05854
- no enzyme assigned: Vindoline + Catharanthine <=> 3',4'-Anhydrovinblastine
   note: unclear reaction, AVLB synthase, H2O2-dependent enzyme; natural substrates
   ids: KEGG R05858
- no enzyme assigned: 3',4'-Anhydrovinblastine <=> Vinblastine
   note: unclear reaction; natural substrates
   ids: KEGG R05859
- no enzyme assigned: Vinblastine <=> Vincristine
   note: unclear reaction; natural substrates
   ids: KEGG R05860
- no enzyme assigned: Tabersonine + NADPH + H+ + Oxygen <=> Lochnericine + NADP+ + H2O
   note: Tabersonine 6,7-epoxidase, cytochrome P-450, NADPH, O2; natural substrates
   ids: KEGG R05866
- no enzyme assigned: Lochnericine <=> Horhammericine
   note: unclear reaction, 19-Hydroxylase; natural substrates
   ids: KEGG R05867
- no enzyme assigned: Tabersonine <=> Horhammericine
   note: unclear reaction; natural substrates
   ids: KEGG R05868
- no enzyme assigned: Tabersonine <=> Minovincinine
   note: unclear reaction, 19-Hydroxylase; natural substrates
   ids: KEGG R05869
- no enzyme assigned: Minovincinine + Acetyl-CoA <=> Echitovenine + CoA
   note: Minovincinine-19-hydroxy-O-acetyltransferase(MAT), Acetyl CoA-   dependent; natural substrates
   ids: KEGG R05870
- no enzyme assigned: 19-Hydroxytabersonine <=> Horhammericine
   note: unclear reaction; natural substrates
   ids: KEGG R05871
- no enzyme assigned: Tabersonine <=> 19-Hydroxytabersonine
   note: unclear reaction; natural substrates
   ids: KEGG R05872
- no enzyme assigned: 4,21-Dehydrogeissoschizine <=> 19-epi-Cathenamine
   note: natural substrates
   ids: KEGG R05873
- no enzyme assigned: 19-epi-Cathenamine + NADPH + H+ <=> 19-epi-Ajmalicine + NADP+
   note: cathenamine reductase; natural substrates
   ids: KEGG R05874
- no enzyme assigned: Tabersonine <=> Lochnerinine
   note: unclear reaction; natural substrates
   ids: KEGG R05886
- no enzyme assigned: Loganate <=> 10-Deoxygeniposidic acid
   note: unclear reaction; natural substrates
   ids: KEGG R05898
- no enzyme assigned: 10-Deoxygeniposidic acid <=> Geniposidic acid
   note: unclear reaction; natural substrates
   ids: KEGG R05899
- no enzyme assigned: Geniposidic acid <=> Asperuloside
   note: unclear reaction; natural substrates
   ids: KEGG R05900
- no enzyme assigned: Divinylprotochlorophyllide + 2 H+ <=> Protochlorophyllide
   note: unclear reaction, 4-vinyl protochlorophyllide reductase, bchJ; natural substrates
   ids: KEGG R06271
- ent-kaurenoic acid monooxygenase (EC 1.14.14.107) [Arabidopsis thaliana KAO1, KAO2]: ent-7alpha-Hydroxykaur-16-en-19-oic acid + [Reduced NADPH---hemoprotein reductase] + Oxygen <=> 6beta,7beta-Dihydroxykaurenoic acid + [Oxidized NADPH---hemoprotein reductase] + H2O
   note: natural substrates, generic, protein
   ids: KEGG R06296
- taxane 13alpha-hydroxylase (EC 1.14.14.106): Taxa-4(20),11(12)-dien-5alpha-ol + [Reduced NADPH---hemoprotein reductase] + Oxygen <=> Taxa-4(20),11(12)-dien-5alpha,13alpha-diol + [Oxidized NADPH---hemoprotein reductase] + H2O
   note: natural substrates, generic, protein
   ids: KEGG R06308
- no enzyme assigned: Aphidicolan-16beta-ol <=> Aphidicolin
   note: unclear reaction; natural substrates
   ids: KEGG R06316
- no enzyme assigned: Geranylgeranyl diphosphate <=> Cembrene
   note: unclear reaction; natural substrates
   ids: KEGG R06321
- no enzyme assigned: Gibberellin A14 <=> Gibberellin A37 open lactone
   note: GA 20-oxidase(2-oxoglutarate dependent dioxygenase),GA20ox; natural substrates
   ids: KEGG R06324
- no enzyme assigned: Gibberellin A37 open lactone <=> Gibberellin A36
   note: GA 20-oxidase(2-oxoglutarate dependent dioxygenase),GA20ox; natural substrates
   ids: KEGG R06325
- no enzyme assigned: Gibberellin A36 <=> Gibberellin A4 + CO2
   note: GA 20-oxidase(2-oxoglutarate dependent dioxygenase),GA20ox   unclear reaction; natural substrates
   ids: KEGG R06327
- no enzyme assigned: Gibberellin A12 <=> Gibberellin A53
   note: GA 13-oxidase, GA13ox   unclear reaction; natural substrates
   ids: KEGG R06329
- no enzyme assigned: Gibberellin A9 <=> Gibberellin A20
   note: GA 13-oxidase, GA13ox   unclear reaction; natural substrates
   ids: KEGG R06332
- no enzyme assigned: Gibberellin A12 <=> Gibberellin A14
   note: GA 3-oxidase(2-oxoglutarate dependent dioxygenase),GA3ox; natural substrates
   ids: KEGG R06333
- no enzyme assigned: Gibberellin A15 open lactone <=> Gibberellin A37 open lactone
   note: GA 3-oxidase(2-oxoglutarate dependent dioxygenase),GA3ox; natural substrates
   ids: KEGG R06334
- no enzyme assigned: Gibberellin A14 aldehyde <=> Gibberellin A14
   note: GA 7-oxidase,GA7ox   unclear reaction; natural substrates
   ids: KEGG R06339
- no enzyme assigned: Gibberellin A12 aldehyde <=> Gibberellin A14 aldehyde
   note: GA 3-oxidase(2-oxoglutarate dependent dioxygenase),GA3ox; natural substrates
   ids: KEGG R06341
- gibberellin 2beta-dioxygenase (EC 1.14.11.13) [Arabidopsis thaliana GA2OX1, GA2OX2, GA2OX3, GA2OX4, GA2OX6, GA2OX7, GA2OX8]: Gibberellin A51 <=> Gibberellin A51-catabolite
   note: GA2OX2; natural substrates
   ids: KEGG R06343
-  (EC 1.14.11): Gibberellin A20 <=> Gibberellin A5
   note: GA 3-oxidase(2-oxoglutarate dependent dioxygenase),GA3ox   unclear reaction; natural substrates
   ids: KEGG R06346
-  (EC 1.14.11): Gibberellin A9 <=> 2,3-Dehydro-gibberellin A9
   note: GA 3-oxidase(2-oxoglutarate dependent dioxygenase),GA3ox   unclear reaction; natural substrates
   ids: KEGG R06349
-  (EC 1.14.11): 2,3-Dehydro-gibberellin A9 <=> Gibberellin A7
   note: GA 3-oxidase(2-oxoglutarate dependent dioxygenase),GA3ox   unclear reaction; natural substrates
   ids: KEGG R06350
-  (EC 1.14.13): Levopimaradiene <=> Levopimarinol
   note: incomplete reaction; natural substrates
   ids: KEGG R06352
-  (EC 1.14.13): Neoabietadiene <=> Neoabietinol
   note: incomplete reaction; natural substrates
   ids: KEGG R06353
-  (EC 1.14.13): Levopimarinol <=> Levopimarinal
   note: incomplete reaction; natural substrates
   ids: KEGG R06355
-  (EC 1.14.13): Neoabietinol <=> Neoabietal
   note: incomplete reaction; natural substrates
   ids: KEGG R06356
- no enzyme assigned: Levopimarinal <=> Levopimaric acid
   note: incomplete reaction; natural substrates
   ids: KEGG R06358
- no enzyme assigned: Neoabietal <=> Neoabietic acid
   note: incomplete reaction; natural substrates
   ids: KEGG R06359
- isopenicillin-N N-acyltransferase (EC 2.3.1.164): Isopenicillin N + Acyl-CoA + H2O <=> Penicillin + CoA + L-2-Aminoadipate
   note: specific reaction: R04868; natural substrates
   ids: KEGG R06361
- no enzyme assigned: O-(1->4)-alpha-L-Dihydrostreptosyl-streptidine 6-phosphate + NDP-N-methyl-L-glucosamine <=> Dihydrostreptomycin 6-phosphate + NDP
   note: natural substrates
   ids: KEGG R06365
- monoterpene epsilon-lactone hydrolase (EC 3.1.1.83): (4R,7R)-4-Isopropenyl-7-methyl-2-oxo-oxepanone + H2O <=> (3R)-6-Hydroxy-3-isopropenyl-heptanoate
   note: natural substrates
   ids: KEGG R06390
- no enzyme assigned: (3R)-6-Hydroxy-3-isopropenyl-heptanoate <=> (3R)-3-Isopropenyl-6-oxoheptanoate
   note: unclear reaction, 6-hydroxy-3-isopropenylheptanoate dehydrogenase; natural substrates
   ids: KEGG R06394
- 1,8-cineole synthase (EC 4.2.3.108) [Arabidopsis thaliana TPS27, TPS23]: (-)-alpha-Terpineol <=> 1,8-Cineole
   note: following after R06421; natural substrates
   ids: KEGG R06422
-  (EC 5.1.3): dTDP-4-oxo-2,6-dideoxy-D-allose <=> dTDP-4-oxo-2,6-dideoxy-L-mannose
   note: natural substrates
   ids: KEGG R06433
- no enzyme assigned: 5-O-beta-D-Mycaminosyltylactone + 2 NADPH + 2 Oxygen + 2 H+ <=> 20-Oxo-5-O-beta-mycaminosyltylactone + 2 NADP+ + 3 H2O
   note: cytochrome P450,TylI   multi-step reaction; natural substrates, multi-step reaction
   ids: KEGG R06449
- no enzyme assigned: Malonyl-CoA + 6 Methylmalonyl-CoA + 6 NADPH + 6 H+ <=> 8,8a-Deoxyoleandolide + 7 CoA + 7 CO2 + H2O + 6 NADP+
   note: 8,8a-deoxyoleandolide synthase,OleA1-3; natural substrates
   ids: KEGG R06453
- no enzyme assigned: 8,8a-Deoxyoleandolide + 2 NADPH + 2 H+ + 2 Oxygen <=> Oleandolide + 2 NADP+ + 3 H2O
   note: cytochrome P450 monooxygenase,OleP; natural substrates
   ids: KEGG R06454
-  (EC 1.14): 6,8a-Seco-6,8a-deoxy-5-oxoavermectin ''1a'' aglycone + NADPH + Oxygen <=> 5-Oxoavermectin ''1a'' aglycone + NADP+ + H2O
   note: cytochrome P450 hydroxylase,AveE; natural substrates
   ids: KEGG R06467
-  (EC 1.14): 6,8a-Seco-6,8a-deoxy-5-oxoavermectin ''1b'' aglycone + NADPH + Oxygen <=> 5-Oxoavermectin ''1b'' aglycone + NADP+ + H2O
   note: cytochrome P450 hydroxylase,AveE; natural substrates
   ids: KEGG R06470
- no enzyme assigned: 5-Oxoavermectin ''1a'' aglycone + NADPH + H+ <=> Avermectin B1a aglycone + NADP+
   note: C-5 ketoreductase,AveF; natural substrates
   ids: KEGG R06473
- no enzyme assigned: 5-Oxoavermectin ''1b'' aglycone + NADPH + H+ <=> Avermectin B1b aglycone + NADP+
   note: C-5 ketoreductase,AveF; natural substrates
   ids: KEGG R06475
-  (EC 2.1.1): Avermectin B1a aglycone + S-Adenosyl-L-methionine <=> Avermectin A1a aglycone + S-Adenosyl-L-homocysteine
   note: C5-O-methyltransferase,AveD; natural substrates
   ids: KEGG R06477
-  (EC 2.1.1): Avermectin B1b aglycone + S-Adenosyl-L-methionine <=> Avermectin A1b aglycone + S-Adenosyl-L-homocysteine
   note: C5-O-methyltransferase,AveD; natural substrates
   ids: KEGG R06479
- no enzyme assigned: 2-Methylbutanoyl-CoA + 5 Methylmalonyl-CoA + 7 Malonyl-CoA + 9 NADPH + 9 H+ <=> 6,8a-Seco-6,8a-deoxy-5-oxoavermectin ''1a'' aglycone + 12 CO2 + 13 CoA + 6 H2O + 9 NADP+
   note: type I polyketide synthase, AveA1-4; natural substrates
   ids: KEGG R06481
- no enzyme assigned: 2-Methylpropanoyl-CoA + 5 Methylmalonyl-CoA + 7 Malonyl-CoA + 9 NADPH + 9 H+ <=> 6,8a-Seco-6,8a-deoxy-5-oxoavermectin ''1b'' aglycone + 12 CO2 + 13 CoA + 6 H2O + 9 NADP+
   note: type I polyketide synthase, AveA1-4; natural substrates
   ids: KEGG R06483
-  (EC 2.4.1): Avermectin B1a aglycone + dTDP-L-oleandrose <=> Avermectin B1a monosaccharide + dTDP
   note: glycosyl transferase,AveB1; natural substrates
   ids: KEGG R06488
-  (EC 2.4.1): Avermectin B1a monosaccharide + dTDP-L-oleandrose <=> Avermectin B1a + dTDP
   note: glycosyl transferase,AveB1; natural substrates
   ids: KEGG R06489
-  (EC 2.4.1): Avermectin A1a aglycone + dTDP-L-oleandrose <=> Avermectin A1a monosaccharide + dTDP
   note: glycosyl transferase,AveB1; natural substrates
   ids: KEGG R06490
-  (EC 2.4.1): Avermectin A1a monosaccharide + dTDP-L-oleandrose <=> Avermectin A1a + dTDP
   note: glycosyl transferase,AveB1; natural substrates
   ids: KEGG R06491
-  (EC 2.4.1): Avermectin B1b aglycone + dTDP-L-oleandrose <=> Avermectin B1b monosaccharide + dTDP
   note: glycosyl transferase,AveB1; natural substrates
   ids: KEGG R06496
-  (EC 2.4.1): Avermectin B1b monosaccharide + dTDP-L-oleandrose <=> Avermectin B1b + dTDP
   note: glycosyl transferase,AveB1; natural substrates
   ids: KEGG R06497
-  (EC 2.4.1): Avermectin A1b aglycone + dTDP-L-oleandrose <=> Avermectin A1b monosaccharide + dTDP
   note: glycosyl transferase,AveB1; natural substrates
   ids: KEGG R06498
-  (EC 2.4.1): Avermectin A1b monosaccharide + dTDP-L-oleandrose <=> Avermectin A1b + dTDP
   note: glycosyl transferase,AveB1; natural substrates
   ids: KEGG R06499
- no enzyme assigned: Megalomicin A <=> Megalomicin B
   note: mycarose O-acyltransferase,MegY; natural substrates
   ids: KEGG R06503
- no enzyme assigned: Megalomicin A <=> Megalomicin C1
   note: mycarose O-acyltransferase,MegY; natural substrates
   ids: KEGG R06504
- no enzyme assigned: Megalomicin A <=> Megalomicin C2
   note: mycarose O-acyltransferase,MegY; natural substrates
   ids: KEGG R06505
-  (EC 6.2.1): (3R)-3-Isopropenyl-6-oxoheptanoate + CoA + ATP <=> (3R)-3-Isopropenyl-6-oxoheptanoyl-CoA + H2O + AMP + Diphosphate
   note: 3-isopropenyl-6-oxoheptanoyl-CoA synthetase   see R06396; natural substrates
   ids: KEGG R06515
- anthocyanidin synthase (EC 1.14.20.4) [Arabidopsis thaliana LDOX]: cis-3,4-Leucopelargonidin + 2-Oxoglutarate + Oxygen <=> Dihydrokaempferol + Succinate + CO2 + H2O
   note: leucocyanidin oxygenase; natural substrates
   ids: KEGG R06540
-  (EC 1.14.13): Coniferyl aldehyde + NADPH + H+ + Oxygen <=> 5-Hydroxyconiferaldehyde + NADP+ + H2O
   note: ferulate 5-hydroxylase; natural substrates
   ids: KEGG R06572
-  (EC 1.14.13): Coniferyl alcohol + NADPH + H+ + Oxygen <=> 5-Hydroxyconiferyl alcohol + NADP+ + H2O
   note: ferulate 5-hydroxylase; natural substrates
   ids: KEGG R06573
-  (EC 1.14.13): 4-Hydroxycinnamyl aldehyde <=> Caffeic aldehyde
   note: enzyme not yet characterized; natural substrates
   ids: KEGG R06579
- no enzyme assigned: 4-Coumaryl alcohol <=> Caffeyl alcohol
   note: enzyme not yet characterized; natural substrates
   ids: KEGG R06580
- no enzyme assigned: Feruloyl-CoA <=> 5-Hydroxyferuloyl-CoA
   note: natural substrates
   ids: KEGG R06584
-  (EC 2.6.1): UDP-3-ketoglucose + L-Glutamate <=> UDP-kanosamine + 2-Oxoglutarate
   note: natural substrates
   ids: KEGG R06586
- no enzyme assigned: UDP-kanosamine <=> Kanosamine
   note: RifM, Asm45; natural substrates
   ids: KEGG R06587
- transketolase (EC 2.2.1.1) [Homo sapiens TKTL1, TKTL2, TKT; Mus musculus Tktl1, Tktl2, Tkt; Saccharomyces cerevisiae S288C TKL1, TKL2; Escherichia coli K-12 tktA, tktB; Arabidopsis thaliana TKL-1, TKL-2; Bacillus subtilis subsp. subtilis str. 168 tkt]: Aminofructose 6-phosphate + D-Ribose 5-phosphate <=> Iminoerythrose 4-phosphate + Sedoheptulose 7-phosphate
   note: transketorase; natural substrates
   ids: KEGG R06590
- no enzyme assigned: Proansamycin X <=> 34a-Deoxy-rifamycin W
   note: unclear reaction; natural substrates
   ids: KEGG R06599
- no enzyme assigned: Gibberellin A4 <=> Gibberellin A7
   note: GA4 desaturase, des; natural substrates
   ids: KEGG R06617
- no enzyme assigned: Gibberellin A7 <=> Gibberellin A3
   note: Cytochrome P450 monooxygenase, P450III; natural substrates
   ids: KEGG R06618
- no enzyme assigned: Gibberellin A4 <=> Gibberellin A1
   note: Cytochrome P450 monooxygenase, P450III; natural substrates
   ids: KEGG R06619
- no enzyme assigned: dTDP-L-4-oxovancosamine <=> dTDP-L-vancosamine
   note: reductase,VcaE; natural substrates
   ids: KEGG R06630
-  (EC 1.1.1): 18-Carbamoyl-3,5,7,9,11,13,15,17-octaoxooctadecanoyl-[acp] + NADPH + H+ <=> C-9 Reduced nonaketamide + NADP+
   note: ketoreductase, OxyJ (otcY2-1); natural substrates
   ids: KEGG R06642
-  (EC 2.3.1); tetracenomycin F2 synthase (EC 2.3.1.235): 10 Malonyl-CoA + Acyl-carrier protein <=> 3,5,7,9,11,13,15,17,19-Nonaoxo-eicosanoyl-[acp] + 10 CO2 + 10 CoA
   note: minimal PKS, sno1+sno2+sno3, tcmKLM, mtmPKS; natural substrates, protein
   ids: KEGG R06643
-  (EC 2.3.1): Propanoyl-CoA + 9 Malonyl-CoA + Acyl-carrier protein <=> 3,5,7,9,11,13,15,17,19-Nonaoxo-henicosanoyl-[acp] + 9 CO2 + 9 CoA
   note: minimal PKS, aknBCD dpsABCDG; natural substrates, protein
   ids: KEGG R06644
-  (EC SPONTANEOUS): Tetrangomycin <=> Tetrangulol + H2O
   note: spontaneous dehydration and aromatization; natural substrates
   ids: KEGG R06650
- no enzyme assigned: Tetrangomycin <=> Rabelomycin
   note: bifunctional oxygenase-reductase, lndM2; natural substrates
   ids: KEGG R06656
- no enzyme assigned: Urdamycinone B + dTDP-beta-L-rhodinose <=> 100-1 + dTDP
   note: glycosyltransferase, UrdGT1c; natural substrates
   ids: KEGG R06659
-  (EC 2.4.1): 100-1 + dTDP-D-olivose <=> Urdamycin B + dTDP
   note: glycosyltransferase, UrdGT1b; natural substrates
   ids: KEGG R06660
- no enzyme assigned: Urdamycinone B <=> 104-2
   note: natural substrates
   ids: KEGG R06661
- no enzyme assigned: 104-2 + dTDP-beta-L-rhodinose + dTDP-D-olivose <=> 124-1 + 2 dTDP
   note: multi-step reaction   glycosyltransferase, UrdGT1c+UrdGT1b; natural substrates, multi-step reaction
   ids: KEGG R06662
- no enzyme assigned: Urdamycinone F + 2 dTDP-beta-L-rhodinose + dTDP-D-olivose <=> Urdamycin F + 3 dTDP
   note: multi-step reaction   glycosyltransferase, UrdGT1a+UrdGT1c+UrdGT1b; natural substrates, multi-step reaction
   ids: KEGG R06664
- no enzyme assigned: Urdamycinone F <=> Aquayamycin + H2O
   note: natural substrates
   ids: KEGG R06665
- no enzyme assigned: Aquayamycin + dTDP-beta-L-rhodinose <=> 100-2 + dTDP
   note: glycosyltransferase, UrdGT1a; natural substrates
   ids: KEGG R06666
- no enzyme assigned: 100-2 + dTDP-beta-L-rhodinose <=> Urdamycin G + dTDP
   note: glycosyltransferase, UrdGT1c; natural substrates
   ids: KEGG R06667
-  (EC 2.4.1): Urdamycin G + dTDP-D-olivose <=> Urdamycin A + dTDP
   note: glycosyltransferase, UrdGT1b; natural substrates
   ids: KEGG R06668
-  (EC 2.4.1): Jadomycin A <=> Jadomycin B
   note: alpha-L-digitoxosyltransferase   incomplete reaction (the L-digitoxose donor is unclear.); natural substrates
   ids: KEGG R06670
-  (EC 2.1.1): Nogalonate + S-Adenosyl-L-methionine <=> Methyl nogalonate + S-Adenosyl-L-homocysteine
   note: methyltransferase, snoaC; natural substrates
   ids: KEGG R06675
- aklaviketone reductase (EC 1.1.1.362): Auraviketone + NADPH + H+ <=> Auramycinone + NADP+
   note: natural substrates
   ids: KEGG R06677
- no enzyme assigned: Daunorubicin <=> (13S)-13-Dihydrodaunorubicin
   note: Daunorubicin C-13 ketoreductase, dnrU; natural substrates
   ids: KEGG R06694
- no enzyme assigned: (S)-DNPA <=> 6-Deoxydihydrokalafungin
   note: Enoyl reductase, actVI-ORF2+actVI-ORF4 med-ORF9+med-ORF29; natural substrates
   ids: KEGG R06695
- no enzyme assigned: 6-Deoxydihydrokalafungin + Oxygen <=> Dihydrokalafungin + H2O
   note: cofactor-independent monooxygenase, actVA-orf6; natural substrates
   ids: KEGG R06696
- no enzyme assigned: Tetracenomycin D3 <=> Tetracenomycin B3
   note: Multifunctional cyclase-dehydratase-3-O-methyl transferase, tcmN; natural substrates
   ids: KEGG R06701
- no enzyme assigned: Tetracenomycin B3 <=> Tetracenomycin E
   note: 8-o-methyltransferase, tcmO; natural substrates
   ids: KEGG R06702
- no enzyme assigned: Tetracenomycin A2 <=> Tetracenomycin X
   note: natural substrates
   ids: KEGG R06714
-  (EC 2.1.1): 4-Demethylpremithramycinone + S-Adenosyl-L-methionine <=> Premithramycinone + S-Adenosyl-L-homocysteine
   note: O-methyltransferase, mtmMI; natural substrates
   ids: KEGG R06715
- no enzyme assigned: sym-Homospermidine <=> Trachelanthamidine
   note: enzyme not yet characterized; natural substrates
   ids: KEGG R06724
- no enzyme assigned: Trachelanthamidine <=> Retronecine
   note: enzyme not yet characterized; natural substrates
   ids: KEGG R06725
- no enzyme assigned: Retronecine + 2 L-Isoleucine <=> Senecionine
   note: enzyme not yet characterized; natural substrates
   ids: KEGG R06726
- no enzyme assigned: 4-(1-Methyl-2-pyrrolidinyl)-3-oxobutanoate <=> Tropinone
   note: tropinone synthase   incomplete reaction; natural substrates
   ids: KEGG R06733
- no enzyme assigned: Nicotine <=> Nornicotine
   note: nicotine N-demethylase; natural substrates
   ids: KEGG R06738
- no enzyme assigned: 5-Aminopentanal <=> Piperideine
   note: enzyme not yet characterized; natural substrates
   ids: KEGG R06741
- no enzyme assigned: L-Phenylalanine <=> Tropate
   note: enzyme not yet characterized; natural substrates
   ids: KEGG R06744
- no enzyme assigned: trans-Cinnamate <=> Cocaine
   note: enzyme not yet characterized; natural substrates
   ids: KEGG R06745
- L-proline-[L-prolyl-carrier protein] ligase (EC 6.2.1.53): L-Proline + Peptidyl-carrier protein + ATP <=> L-Prolyl-[pcp] + AMP + Diphosphate
   note: two-step reaction (see R12056+R12057); natural substrates, protein
   ids: KEGG R06746
- no enzyme assigned: Pyrrole-2-carbonyl-[pcp] + Peptidyl-carrier protein <=> Pyrrole-2-carbonyl-[pcp] + Peptidyl-carrier protein
   note: acyltransferase, CloN2 CouN2   transferring pyrrole-2-carbonyl group from CloN5 [KO:K12720] to CloN1 [KO:K17626]; natural substrates, protein
   ids: KEGG R06748
- no enzyme assigned: L-Tyrosine + Peptidyl-carrier protein + ATP <=> L-Tyrosyl-[pcp] + AMP + Diphosphate
   note: peptide synthetase, NovH CloH CouH   Peptidyl-carrier protein is pcp domain of the enzyme itself [KO:K12701].; natural substrates, protein
   ids: KEGG R06751
- no enzyme assigned: L-Tyrosyl-[pcp] + Oxygen <=> beta-Hydroxy-L-tyrosyl-[pcp] + H2O
   note: monooxygenase, NovI CloI CouI; natural substrates
   ids: KEGG R06752
- no enzyme assigned: beta-Hydroxy-L-tyrosyl-[pcp] <=> beta-Keto-L-tyrosyl-[pcp]
   note: 3-ketoacyl reductase, NovJ CloJ CouJ   reductase, NovK CloK CouK; natural substrates
   ids: KEGG R06753
- no enzyme assigned: beta-Hydroxy-L-tyrosyl-[pcp] <=> 3-Dimethylallyl-beta-hydroxy-L-tyrosyl-[pcp]
   note: prenylation; natural substrates
   ids: KEGG R06760
- no enzyme assigned: 3-Dimethylallyl-beta-hydroxy-L-tyrosyl-[pcp] <=> 3-Dimethylallyl-4-hydroxybenzaldehyde
   note: unclear reaction; natural substrates
   ids: KEGG R06761
- no enzyme assigned: 3-Dimethylallyl-4-hydroxybenzaldehyde <=> 3-Dimethylallyl-4-hydroxybenzoate
   note: unclear reaction; natural substrates
   ids: KEGG R06763
- no enzyme assigned: beta-Keto-L-tyrosyl-[pcp] <=> 2-Hydroxy-beta-keto-L-tyrosyl-[pcp]
   note: 2-hydroxylation; natural substrates
   ids: KEGG R06764
- no enzyme assigned: 2-Hydroxy-beta-keto-L-tyrosyl-[pcp] <=> 3-Amino-4,7-dihydroxycoumarin
   note: lactonization; natural substrates
   ids: KEGG R06765
- no enzyme assigned: 3-Amino-4,7-dihydroxycoumarin <=> 3-Amino-4,7-dihydroxy-8-chlorocoumarin
   note: non-heam halogenase, Clohal; natural substrates
   ids: KEGG R06766
- no enzyme assigned: Coumermic acid + 2 dTDP-5-dimethyl-L-lyxose + 2 S-Adenosyl-L-methionine <=> Coumermycin D + 2 dTDP + 2 S-Adenosyl-L-homocysteine
   note: glycosyl transferase, CouM   O-methyltransferase, CouP   two-step reaction; natural substrates
   ids: KEGG R06767
- no enzyme assigned: Coumermycin D + 2 Pyrrole-2-carbonyl-[pcp] <=> Coumermycin A1
   note: methyltransferase, CouN6   acyl transferase, CouN7   incomplete reaction; natural substrates
   ids: KEGG R06768
- no enzyme assigned: Novclobiocin 104 + Pyrrole-2-carbonyl-[pcp] <=> Clorobiocin
   note: methyltransferase, CloN6   acyl transferase, CloN7   incomplete reaction; natural substrates
   ids: KEGG R06775
- no enzyme assigned: 3-Amino-4,7-dihydroxy-8-chlorocoumarin + 3-Dimethylallyl-4-hydroxybenzoate <=> Chlorobiocic acid
   note: ligase, CloL; natural substrates
   ids: KEGG R06776
- no enzyme assigned: 3-Methylpyrrole-2,4-dicarboxylic acid + 3-Amino-4,7-dihydroxycoumarin + ATP <=> 5-[[(4,7-Dihydroxy-2-oxo-2H-1-benzopyran-3-yl)amino]carbonyl]-4-methyl-1H-pyrrole-3-carboxylate + AMP + Diphosphate
   note: ligase, CouL; natural substrates
   ids: KEGG R06777
- no enzyme assigned: 5-[[(4,7-Dihydroxy-2-oxo-2H-1-benzopyran-3-yl)amino]carbonyl]-4-methyl-1H-pyrrole-3-carboxylate + 3-Amino-4,7-dihydroxycoumarin + ATP + 2 S-Adenosyl-L-methionine <=> Coumermic acid + AMP + Diphosphate + 2 S-Adenosyl-L-homocysteine
   note: multi-step reaction   ligase, CouL   methyltransferase, CouO; natural substrates, multi-step reaction
   ids: KEGG R06778
- no enzyme assigned: Nicotinate + 3,6-Dihydropyridine <=> Anatabine + CO2
   note: enzyme not yet characterized; natural substrates
   ids: KEGG R06779
- flavonol-3-O-triglucoside O-coumaroyltransferase (EC 2.3.1.173): Kaempferol 3-sophorotrioside + p-Coumaroyl-CoA <=> Kaempferol 3-O-[6-(4-coumaroyl)-beta-D-glucosyl-(1->2)-beta-D-glucosyl-(1->2)-beta-D-glucoside] + CoA
   note: flavonol-3-O-triglucoside O-coumaroyltransferase; natural substrates
   ids: KEGG R06806
- no enzyme assigned: Violaxanthin <=> 9-cis-Violaxanthin
   note: natural substrates
   ids: KEGG R06950
- neoxanthin synthase (EC 5.3.99.9): 9-cis-Violaxanthin <=> 9'-cis-Neoxanthin
   note: natural substrates
   ids: KEGG R06951
- no enzyme assigned: 34a-Deoxy-rifamycin W <=> Rifamycin W
   note: natural substrates
   ids: KEGG R06991
- no enzyme assigned: Rifamycin W <=> Rifamycin W-hemiacetal
   note: natural substrates
   ids: KEGG R06992
- no enzyme assigned: Rifamycin W <=> Rifamycin Z
   note: natural substrates
   ids: KEGG R06993
- no enzyme assigned: Rifamycin W-hemiacetal <=> Demethyl-desacetyl-rifamycin S
   note: natural substrates
   ids: KEGG R06994
- no enzyme assigned: Rifamycin Z <=> Demethyl-desacetyl-rifamycin S
   note: natural substrates
   ids: KEGG R06995
- no enzyme assigned: Demethyl-desacetyl-rifamycin S <=> 27-O-Demethyl-25-O-desacetylrifamycin SV
   note: natural substrates
   ids: KEGG R06996
- no enzyme assigned: Rifamycin <=> Rifamycin S
   note: natural substrates
   ids: KEGG R06999
- lovastatin nonaketide synthase (EC 2.3.1.161): 9 Malonyl-CoA + 11 NADPH + 10 H+ + S-Adenosyl-L-methionine + Acyl-carrier protein <=> Dihydromonacolin L-[acyl-carrier protein] + 9 CoA + 9 CO2 + 11 NADP+ + S-Adenosyl-L-homocysteine + 6 H2O
   note: multi-step reaction   Acy-carrier protein is acp domain of LOVB [KO:K20981].; natural substrates, multi-step reaction, generic, protein
   ids: KEGG R07251
- no enzyme assigned: (7R)-7-(5-Carboxy-5-oxopentanoyl)aminocephalosporinate + Hydrogen peroxide <=> (7R)-7-(4-Carboxybutanamido)cephalosporanate + CO2 + H2O
   note: natural substrates
   ids: KEGG R07401
-  (EC 1.14.13): 6-Oxocampestanol + Oxygen + NADPH <=> Cathasterone + NADP+ + H2O
   note: natural substrates
   ids: KEGG R07430
-  (EC 1.14): Cathasterone + Oxygen + Reduced acceptor <=> Teasterone + H2O + Acceptor
   note: natural substrates, generic
   ids: KEGG R07431
-  (EC 1.14.13): p-Coumaroyl-CoA <=> Caffeoyl-CoA
   note: p-coumarate 3-hydroxylase; natural substrates
   ids: KEGG R07436
-  (EC 1.14.13): Ferulate + NADPH + H+ + Oxygen <=> 5-Hydroxyferulic acid + NADP+ + H2O
   note: ferulate 5-hydroxylase; natural substrates
   ids: KEGG R07440
- coniferyl-aldehyde dehydrogenase (EC 1.2.1.68): Sinapoyl aldehyde + NAD+ + H2O <=> Sinapate + NADH + H+
   note: see R07442 (NADP); natural substrates
   ids: KEGG R07441
-  (EC 1.14): Teasterone <=> 3-Dehydroteasterone
   note: natural substrates
   ids: KEGG R07444
-  (EC 1.14): 6-Deoxocathasterone + Oxygen <=> 6-Deoxoteasterone + H2O
   note: natural substrates
   ids: KEGG R07448
-  (EC 1.14): 6-Deoxoteasterone <=> 3-Dehydro-6-deoxoteasterone
   note: natural substrates
   ids: KEGG R07449
- brassinosteroid 6-oxygenase (EC 1.14.14.179) [Arabidopsis thaliana CYP85A1, CYP85A2]: 6-Deoxocastasterone + Oxygen + [Reduced NADPH---hemoprotein reductase] <=> 6alpha-Hydroxycastasterone + H2O + [Oxidized NADPH---hemoprotein reductase]
   note: the first step of two-step reaction (see R10669, R07450+R07451)   subsequently R07451; natural substrates, generic, protein
   ids: KEGG R07450
- brassinosteroid 6-oxygenase (EC 1.14.14.179) [Arabidopsis thaliana CYP85A1, CYP85A2]: 6alpha-Hydroxycastasterone + Oxygen + [Reduced NADPH---hemoprotein reductase] <=> Castasterone + 2 H2O + [Oxidized NADPH---hemoprotein reductase]
   note: the second step of two-step reaction (see R10669, R07450+R07451)   following after R07450; natural substrates, generic, protein
   ids: KEGG R07451
- no enzyme assigned: 5alpha-Campestan-3-one <=> Campestanol
   note: Physiologia Plantarum 126:539-548 (2006)   incomplete reaction; natural substrates
   ids: KEGG R07466
- no enzyme assigned: 6alpha-Hydroxycampestanol <=> 6-Oxocampestanol
   note: Physiologia Plantarum 126:539-548 (2006); natural substrates
   ids: KEGG R07468
- no enzyme assigned: 3-Dehydroteasterone <=> Typhasterol
   note: natural substrates
   ids: KEGG R07469
-  (EC 1.14): Typhasterol + NADPH + H+ + Oxygen <=> Castasterone + NADP+ + H2O
   note: natural substrates
   ids: KEGG R07470
- no enzyme assigned: 3-Dehydro-6-deoxoteasterone <=> 6-Deoxotyphasterol
   note: natural substrates
   ids: KEGG R07473
-  (EC 1.14): 6-Deoxotyphasterol + NADPH + H+ + Oxygen <=> 6-Deoxocastasterone + NADP+ + H2O
   note: natural substrates
   ids: KEGG R07474
- 7-dehydrocholesterol reductase (EC 1.3.1.21) [Homo sapiens DHCR7; Mus musculus Dhcr7; Arabidopsis thaliana DWF5]: 5-Dehydroavenasterol <=> Isofucosterol
   note: natural substrates
   ids: KEGG R07487
- 7-dehydrocholesterol reductase (EC 1.3.1.21) [Homo sapiens DHCR7; Mus musculus Dhcr7; Arabidopsis thaliana DWF5]: 5-Dehydroepisterol <=> 24-Methylenecholesterol
   note: natural substrates
   ids: KEGG R07492
- no enzyme assigned: beta-Tocopherol <=> alpha-Tocopherol
   note: enzyme not yet characterized; natural substrates
   ids: KEGG R07508
- phytoene desaturase (3,4-didehydrolycopene-forming) (EC 1.3.99.30): Lycopene + Reduced acceptor + Oxygen <=> 3,4-Dehydrolycopene + Acceptor + H2O
   note: Phytoene dehydrogenase(al-1); natural substrates, generic
   ids: KEGG R07518
- 1-hydroxycarotenoid 3,4-desaturase (EC 1.3.99.27): Rhodovibrin <=> Hydroxyspirilloxanthin
   note: methoxyneurosporene dehydrogenase(crtD); natural substrates
   ids: KEGG R07523
- carotenoid 1,2-hydratase (EC 4.2.1.131): 3,4-Dihydroanhydrorhodovibrin + H2O <=> 3',4'-Dihydrorhodovibrin
   note: hydroxyneurosporene dehydrogenase(crtC); natural substrates
   ids: KEGG R07528
- demethylspheroidene O-methyltransferase (EC 2.1.1.210): 3',4'-Dihydrorhodovibrin + S-Adenosyl-L-methionine <=> 3,4,3',4'-Tetrahydrospirilloxanthin + S-Adenosyl-L-homocysteine
   note: hydroxyneurosporene methyltransferase(crtF); natural substrates
   ids: KEGG R07529
- 1-hydroxycarotenoid 3,4-desaturase (EC 1.3.99.27): Chloroxanthin <=> Demethylspheroidene
   note: methoxyneurosporene dehydrogenase(crtD); natural substrates
   ids: KEGG R07534
- spheroidene monooxygenase (EC 1.14.15.9): Hydroxyspheroidene + 2 Oxygen + 4 Reduced ferredoxin + 4 H+ <=> Hydroxyspheroidenone + 3 H2O + 4 Oxidized ferredoxin
   note: spheroidene monooxygenase(crtA); natural substrates, protein
   ids: KEGG R07538
- carotenoid 1,2-hydratase (EC 4.2.1.131): Spheroidenone + H2O <=> Hydroxyspheroidenone
   note: hydroxyneurosporene dehydrogenase(crtC); natural substrates
   ids: KEGG R07539
- no enzyme assigned: Hydroxychlorobactene <=> Hydroxychlorobactene glucoside
   note: natural substrates
   ids: KEGG R07544
- no enzyme assigned: Hydroxychlorobactene glucoside <=> Hydroxychlorobactene glucoside ester
   note: natural substrates
   ids: KEGG R07545
- no enzyme assigned: 1'-Hydroxy-gamma-carotene <=> 1'-Hydroxy-gamma-carotene glucoside
   note: natural substrates
   ids: KEGG R07546
- no enzyme assigned: 1'-Hydroxy-gamma-carotene glucoside <=> 1'-Hydroxy-gamma-carotene glucoside ester
   note: natural substrates
   ids: KEGG R07547
- no enzyme assigned: gamma-Carotene <=> (2'S)-Deoxymyxol 2'-alpha-L-fucoside
   note: multi-step reaction   1',2'-hydratase(crtC-like)   3',4'-desaturase(crtD)   2'-hydroxylase(crtR-like)   fucose transferase(crtX-like)   incomplete reaction; natural substrates, multi-step reaction
   ids: KEGG R07555
-  (EC 1.14.13): (2'S)-Deoxymyxol 2'-alpha-L-fucoside <=> (3R,2'S)-Myxol 2'-alpha-L-fucoside
   note: beta-carotene hydroxylase(crtR); natural substrates
   ids: KEGG R07556
- zeaxanthin 4-ketolase (EC 1.14.99.64): (3R,2'S)-Myxol 2'-alpha-L-fucoside + 2 Reduced acceptor + 2 Oxygen <=> (3S,2'S)-4-Ketomyxol 2'-alpha-L-fucoside + 2 Acceptor + 3 H2O
   note: beta-carotene ketolase(crtW); natural substrates, generic
   ids: KEGG R07557
- zeaxanthin 4-ketolase (EC 1.14.99.64): beta-Cryptoxanthin + 2 Reduced acceptor + 2 Oxygen <=> 3-Hydroxyechinenone + 2 Acceptor + 3 H2O
   note: beta-carotene ketolase(crtW); natural substrates, generic
   ids: KEGG R07565
- diapolycopene oxygenase (EC 1.14.99.44): 4,4'-Diaponeurosporene + 3 Reduced acceptor + 3 Oxygen <=> 4,4'-Diaponeurosporenic acid + 3 Acceptor + 4 H2O
   note: 4,4'-diaponeurosporene oxidase(crtP)   multi-step reaction (see R09727+R09728); natural substrates, multi-step reaction, generic
   ids: KEGG R07654
-  (EC 2.4.1): 4,4'-Diaponeurosporenic acid <=> Glucosyl-4,4'-diaponeurosporenoate
   note: 4,4'-diaponeurosporenoate glycosyltransferase(crtQ)   incomplete reaction (unidentified D-glucose donor); natural substrates
   ids: KEGG R07655
-  (EC 2.3.1): Glucosyl-4,4'-diaponeurosporenoate <=> Staphyloxanthin
   note: glycosyl-4,4'-diaponeurosporenoate acyltransferase(crtO)   incomplete reaction; natural substrates
   ids: KEGG R07656
-  (EC 1.14.13): Liquiritigenin + NADPH + H+ + Oxygen <=> 6,7,4'-Trihydroxyflavanone + NADP+ + H2O
   note: flavonoid 6-hydroxylase; natural substrates
   ids: KEGG R07711
- 2-hydroxyisoflavanone synthase (EC 1.14.14.87): 6,7,4'-Trihydroxyflavanone + Oxygen + [Reduced NADPH---hemoprotein reductase] <=> 2,6,7,4'-Tetrahydroxyisoflavanone + H2O + [Oxidized NADPH---hemoprotein reductase]
   note: natural substrates, generic, protein
   ids: KEGG R07715
- no enzyme assigned: 2,6,7,4'-Tetrahydroxyisoflavanone <=> 4',6,7-Trihydroxyisoflavone
   note: unclear reaction; natural substrates
   ids: KEGG R07716
- no enzyme assigned: 4',6,7-Trihydroxyisoflavone <=> Glycitein
   note: unclear reaction; natural substrates
   ids: KEGG R07717
- no enzyme assigned: Daidzein <=> Anhydroglycinol
   note: unclear reaction   multi-step reaction   incomplete reaction; natural substrates, multi-step reaction
   ids: KEGG R07725
- no enzyme assigned: 2'-Hydroxydihydrodaidzein + NADPH + H+ <=> 3,9-Dihydroxypterocarpan + NADP+ + H2O
   note: natural substrates
   ids: KEGG R07728
- no enzyme assigned: 2'-Hydroxyformononetin <=> 7-Hydroxy-2',4',5'-trimethoxyisoflavone
   note: multi-step reaction   incomplete reaction; natural substrates, multi-step reaction
   ids: KEGG R07735